UPF3A
Organism: Homo sapiens
Identifier: Q9H1J1
Protein name: Regulator of nonsense transcripts 3A

Regulation collected from pathway and interaction resources:
1. SMG1 (Serine/threonine-protein kinase SMG1) acts on UPF3A [HINT, HPRD, PhosphoPoint; PMID 16452507, 18256688, 11544179]
2. GSK3B (Glycogen synthase kinase-3 beta) acts on UPF3A [HPRD, PhosphoPoint; PMID 15231747]
3. Binding partners, no direction known: ALYREF [HINT, HPRD; PMID 11546873, 11546874]; NXF1 [HINT, HPRD, SPIKE; PMID 11546873, 11546874, 16713569]; PIGT [HPRD, SPIKE; PMID 16169070]; RBM8A [HINT, HPRD, IntAct; PMID 11546873, 11546874]; UPF1 [HINT, HPRD, SPIKE; PMID 11163187, 12417715, 17145710]; UPF2 [DIP, HINT, IntAct; PMID 19503078, 20479275, 11163187, 35640974]

Intercellular roles and location: intracellular